# T-box(Thr) regulon

Organism: Geobacillus kaustophilus HTA426
Source: RegPrecise 3
Regulator type: RNA regulatory element
Size: 1 genes in 1 operons
Method: comparative genomics reconstruction; positions are relative to the first gene's start codon

Regulated operons:
- thrS. Element: AATACAAGCGATGAC... at -291 (score 95.9). Genes: thrS (GK2719): Threonyl-tRNA synthetase (EC 6.1.1.3).

Biological process: Amino acid metabolism
Effector: Thr-tRNA
Regulator family: RF00230
Regulog: T-box(Thr) - Bacillales
